5-bromoindole 2,3-dibrominase
KEGG ortholog K29230
Symbol: aetA
EC: 1.14.19.-

## Reactions catalysed
  5-Bromoindole + 2 Bromide + 2 FADH2 + 2 Oxygen + 2 H+ <=> 2,3,5-Tribromoindole + 2 FAD + 4 H2O (R13746)

## Pathways
  Biosynthesis of various other secondary metabolites (map00997)
  Metabolic pathways (map01100)
  Biosynthesis of secondary metabolites (map01110)

## Modules
  Aetokthonotoxin biosynthesis, tryptophan => aetokthonotoxin (M01073)

## Cross-references
  COG: COG0644

## References
  Breinlinger S et al. Hunting the eagle killer: A cyanobacterial neurotoxin causes vacuolar myelinopathy. Science 371:371/6536/eaax9050 (2021) doi:10.1126/science.aax9050
  Adak S et al. From Tryptophan to Toxin: Nature's Convergent Biosynthetic Strategy to Aetokthonotoxin. J Am Chem Soc 144:2861-2866 (2022) doi:10.1021/jacs.1c12778
